Curated chemical-gene interactions, Comparative Toxicogenomics Database
Organism: Homo sapiens

Interactions in context:
- [2-(3-(1,3-dicarboxypropyl)ureido)pentanedioic acid binds to Aminocaproic Acid binds to the compound binds to Valerates binds to bombesin (7-14) binds to Copper] inhibits the reaction [isospaglumic acid binds to FOLH1 protein] (PMID 24508213)
- [2-(3-(1,3-dicarboxypropyl)ureido)pentanedioic acid binds to Aminocaproic Acid binds to the compound binds to Valerates binds to bombesin (7-14) binds to Copper] inhibits the reaction [bombesin, Tyr(4)- binds to GRPR protein] (PMID 24508213)

Compound: 1-(1,3-carboxypropyl)-4,7-carboxymethyl-1,4,7-triazacyclononane (MeSH C572723)
